MNXR161986: Phospholipid: diacylglycerol acyltransferase (16:0/16:1(9Z)/18:3(6Z,9Z,12Z))

Reaction: 1,2-Diacyl-sn-glycerol(16:0/16:1(9Z)) + Phosphatidylcholine(20:5(5Z,8Z,11Z,14Z,17Z)/18:3(6Z,9Z,12Z)) = 1-20:5(5Z,8Z,11Z,14Z,17Z)-2-lysophosphatidylcholine + Triacylglycerol (16:0/16:1(9Z)/18:3(6Z,9Z,12Z))
Not balanced or not checked.
Compounds:
- 1,2-Diacyl-sn-glycerol(16:0/16:1(9Z)) (MNXM1091511; biggM:12dgr1601619Z)
- Phosphatidylcholine(20:5(5Z,8Z,11Z,14Z,17Z)/18:3(6Z,9Z,12Z)) (MNXM1093801; biggM:pc205n3183n6)
- 1-20:5(5Z,8Z,11Z,14Z,17Z)-2-lysophosphatidylcholine (MNXM1091654; biggM:1agpc205)
- Triacylglycerol (16:0/16:1(9Z)/18:3(6Z,9Z,12Z)) (MNXM1094178; biggM:tag1601619Z183n6)

The same reaction in each source database:
- BiGG PLDAGAT_PALM_HDE_GLNA_PC_7_c (Phospholipid: diacylglycerol acyltransferase (16:0/16:1(9Z)/18:3(6Z,9Z,12Z))): 1-20:5(5Z,8Z,11Z,14Z,17Z)-2-lysophosphatidylcholine + Triacylglycerol (16:0/16:1(9Z)/18:3(6Z,9Z,12Z)) = 1,2-Diacyl-sn-glycerol(16:0/16:1(9Z)) + Phosphatidylcholine(20:5(5Z,8Z,11Z,14Z,17Z)/18:3(6Z,9Z,12Z))
